Internalization of ErbB1

Organism: Homo sapiens
Source: NCI-Nature Pathway Interaction Database erbb1_internalization_pathway

Steps (the source gives no order; links and order are inferred where one step's product is used by another):

Step 1: Complex assembly
EGFR/EGFR/EGF/EGF {active, form 5} [integral to membrane] + GRB2/CBL => EGFR/EGFR/EGF/EGF/GRB2/CBL {active, form 2} [integral to membrane]
Where:
  EGFR/EGFR/EGF/EGF {active, form 5} = complex of EGFR {ubiquitinylated lysine at 716, ubiquitinylated lysine at 737, ubiquitinylated lysine at 754, ubiquitinylated lysine at 867, ubiquitinylated lysine at 929, ubiquitinylated lysine at 970, O4'-phospho-L-tyrosine at 1016, O4'-phospho-L-tyrosine at 1069, O4'-phospho-L-tyrosine at 1092, O4'-phospho-L-tyrosine at 1110, O4'-phospho-L-tyrosine at 1172, O4'-phospho-L-tyrosine at 1197}, 2 EGF, EGFR {O4'-phospho-L-tyrosine at 1016, O4'-phospho-L-tyrosine at 1069, O4'-phospho-L-tyrosine at 1092, O4'-phospho-L-tyrosine at 1110, O4'-phospho-L-tyrosine at 1172, O4'-phospho-L-tyrosine at 1197}
  GRB2/CBL = complex of Cbl, Grb2
  EGFR/EGFR/EGF/EGF/GRB2/CBL {active, form 2} = complex of Cbl {O4'-phospho-L-tyrosine at 317}, 2 EGF, Grb2, 2 EGFR {O4'-phospho-L-tyrosine at 1016, O4'-phospho-L-tyrosine at 1069, O4'-phospho-L-tyrosine at 1092, O4'-phospho-L-tyrosine at 1110, O4'-phospho-L-tyrosine at 1172, O4'-phospho-L-tyrosine at 1197}
Evidence (PubMed): 15635092, 17940017, 11823423, 12631709, 12839496, 10635327
Next: step 2

Step 2
EGFR/EGFR/EGF/EGF/GRB2/CBL {active, form 2} => EGFR/EGFR/EGF/EGF/GRB2/CBL {active, form 1}
Takes place in: integral to membrane
Where:
  EGFR/EGFR/EGF/EGF/GRB2/CBL {active, form 1} = complex of 2 EGF, 2 EGFR {ubiquitinylated lysine at 716, ubiquitinylated lysine at 737, ubiquitinylated lysine at 754, ubiquitinylated lysine at 867, ubiquitinylated lysine at 929, ubiquitinylated lysine at 970, O4'-phospho-L-tyrosine at 1016, O4'-phospho-L-tyrosine at 1069, O4'-phospho-L-tyrosine at 1092, O4'-phospho-L-tyrosine at 1110, O4'-phospho-L-tyrosine at 1172, O4'-phospho-L-tyrosine at 1197}, Cbl {O4'-phospho-L-tyrosine at 371}, Grb2
Evidence (PubMed): 10788520, 15635092, 18694561, 16543144, 11823423, 17940017, 12631709, 16382132, 12839496
Next: step 8

Step 3: Transport
Cbl [cytoplasm] => Cbl [plasma membrane]
Catalysed by: LRIG1
Evidence (PubMed): 15282549
Next: step 5, step 39

Step 4: Transport
Cbl [cytoplasm] => Cbl [plasma membrane]
Catalysed by: Intersectin (ITSN1) {active} [endosome]
Evidence (PubMed): 16914641
Next: step 5, step 39

Step 5
Cbl => Cbl {active, O4'-phospho-L-tyrosine at 371}
Takes place in: plasma membrane
Catalysed by: EGFR/EGFR/EGF/EGF {active, form 4} [integral to membrane]
Where:
  EGFR/EGFR/EGF/EGF {active, form 4} = complex of 2 EGF, 2 EGFR {O4'-phospho-L-tyrosine at 1016, O4'-phospho-L-tyrosine at 1069, O4'-phospho-L-tyrosine at 1092, O4'-phospho-L-tyrosine at 1110, O4'-phospho-L-tyrosine at 1172, O4'-phospho-L-tyrosine at 1197}
Evidence (PubMed): 9851973, 16735510, 18508924, 15282549, 10635327, 15475003
Next: step 6

Step 6
CIN85/Endophilin {form 2} => CIN85/Endophilin {form 1} [plasma membrane]
Catalysed by: Cbl {active, O4'-phospho-L-tyrosine at 371} [plasma membrane]
Where:
  CIN85/Endophilin {form 2} = complex of CIN85 (SH3KBP1), Endophilin (SH3GL2)
  CIN85/Endophilin {form 1} = complex of CIN85 (SH3KBP1) {ubiquitinylated lysine}, Endophilin (SH3GL2)
Evidence (PubMed): 12218189, 11894095
Next: step 7

Step 7: Transport
EGFR/EGFR/EGF/EGF {active, form 2} [integral to membrane] => EGFR/EGFR/EGF/EGF {active, form 2} [endosome]
Catalysed by: amphiphysin {active} | CIN85/Endophilin {form 1} [plasma membrane] | DMN1/GTP {active} | SYNJ1
Where:
  EGFR/EGFR/EGF/EGF {active, form 2} = complex of 2 EGF, 2 EGFR {ubiquitinylated lysine at 716, ubiquitinylated lysine at 737, ubiquitinylated lysine at 754, ubiquitinylated lysine at 867, ubiquitinylated lysine at 929, ubiquitinylated lysine at 970, O4'-phospho-L-tyrosine at 1016, O4'-phospho-L-tyrosine at 1069, O4'-phospho-L-tyrosine at 1092, O4'-phospho-L-tyrosine at 1110, O4'-phospho-L-tyrosine at 1172, O4'-phospho-L-tyrosine at 1197}
  DMN1/GTP {active} = complex of DNM1, GTP
Evidence (PubMed): 15701692, 12218189, 11894095
Next: step 18, step 11, step 35, step 16, step 19, step 30, step 22, step 32, step 17

Step 8: Transport
EGFR/EGFR/EGF/EGF/GRB2/CBL {active, form 1} [integral to membrane] => EGFR/EGFR/EGF/EGF/GRB2/CBL {active, form 1} [coated pit]
Catalysed by: EPS15 {O4'-phospho-L-tyrosine at 849} [plasma membrane] | AP-2 adaptor complex
Positive regulators: the process clathrin coat assembly
Evidence (PubMed): 15465819, 16382132
Next: step 9

Step 9: Transport
EGFR/EGFR/EGF/EGF/GRB2/CBL {active, form 1} [coated pit] => EGFR/EGFR/EGF/EGF/GRB2/CBL {active, form 1} [endosome]
Evidence (PubMed): 15772153, 15465819, 18694561, 16382132, 12631709
Next: step 10

Step 10: Complex assembly
EGFR/EGFR/EGF/EGF/GRB2/CBL {active, form 1} [endosome] => GRB2/CBL [cytoplasm] + EGFR/EGFR/EGF/EGF {active, form 2} [endosome]
Next: step 18, step 11, step 35, step 16, step 19, step 30, step 22, step 32, step 17

Step 11
EGFR/EGFR/EGF/EGF {active, form 2} => EGFR/EGFR/EGF/EGF {active, form 4}
Takes place in: endosome
Catalysed by: USP8 {active}
Evidence (PubMed): 16120644, 17121848, 17052190
Next: step 12

Step 12: Transport
EGFR/EGFR/EGF/EGF {active, form 4} [endosome] => EGFR/EGFR/EGF/EGF {active, form 4} [integral to membrane]
Evidence (PubMed): 18694561
Next: step 13, step 34, step 5, step 14

Step 13: Transport with reaction
EPS15 [cytoplasm] => EPS15 {O4'-phospho-L-tyrosine at 849} [plasma membrane]
Catalysed by: EGFR/EGFR/EGF/EGF {active, form 4} [integral to membrane]
Evidence (PubMed): 9950686
Next: step 8, step 15

Step 14
EGFR/EGFR/EGF/EGF {active, form 4} => EGFR/EGFR/EGF/EGF {active, form 2}
Takes place in: integral to membrane
Catalysed by: Ubc4-5 family | Cbl {active, O4'-phospho-L-tyrosine at 371}
Where:
  Ubc4-5 family = any of UBC4 (UBE2D2), UBCH5C (UBE2D3), UBCH5A (UBE2D1)
Evidence (PubMed): 16735510
Next: step 7, step 15

Step 15: Transport
EGFR/EGFR/EGF/EGF {active, form 2} [integral to membrane] => EGFR/EGFR/EGF/EGF {active, form 2} [endosome]
Catalysed by: EPS15 {O4'-phospho-L-tyrosine at 849} [plasma membrane] | Epsin 1 (EPN1) [plasma membrane]
Evidence (PubMed): 19054389, 10953014, 9950686, 15701692
Next: step 18, step 11, step 35, step 16, step 19, step 30, step 22, step 32, step 17

Step 16
EGFR/EGFR/EGF/EGF {active, form 2} => EGFR/EGFR/EGF/EGF {active, form 4}
Takes place in: endosome
Catalysed by: AMSH (STAMBP) {active}
Evidence (PubMed): 15314065, 17052190
Next: step 12

Step 17: Transport
CBL/Ubc4-5 family [cytoplasm] => CBL/Ubc4-5 family [endosome]
Catalysed by: EGFR/EGFR/EGF/EGF {active, form 2} [endosome]
Where:
  CBL/Ubc4-5 family = complex of Ubc4-5 family {active}, Cbl {active, O4'-phospho-L-tyrosine at 371}
  Ubc4-5 family {active} = any of UBC4 (UBE2D2), UBCH5C (UBE2D3), UBCH5A (UBE2D1)
Evidence (PubMed): 18508924
Next: step 18

Step 18
EGFR/EGFR/EGF/EGF {active, form 2} => EGFR/EGFR/EGF/EGF {active, form 3}
Takes place in: endosome
Catalysed by: CBL/Ubc4-5 family
Where:
  EGFR/EGFR/EGF/EGF {active, form 3} = complex of 2 EGF, 2 EGFR {ubiquitinylated lysine, ubiquitinylated lysine at 716, ubiquitinylated lysine at 737, ubiquitinylated lysine at 754, ubiquitinylated lysine at 867, ubiquitinylated lysine at 929, ubiquitinylated lysine at 970, O4'-phospho-L-tyrosine at 1016, O4'-phospho-L-tyrosine at 1069, O4'-phospho-L-tyrosine at 1092, O4'-phospho-L-tyrosine at 1110, O4'-phospho-L-tyrosine at 1172, O4'-phospho-L-tyrosine at 1197}
Evidence (PubMed): 18508924, 15475003
Next: step 25, step 28, step 23

Step 19: Complex assembly
EGFR/EGFR/EGF/EGF {active, form 2} [endosome] + p46 SHC (SHC1) [cytoplasm] => EGFR/EGFR/EGF/EGF/p46 SHC {active} [endosome]
Where:
  EGFR/EGFR/EGF/EGF/p46 SHC {active} = complex of 2 EGFR {ubiquitinylated lysine at 716, ubiquitinylated lysine at 737, ubiquitinylated lysine at 754, ubiquitinylated lysine at 867, ubiquitinylated lysine at 929, ubiquitinylated lysine at 970, O4'-phospho-L-tyrosine at 1016, O4'-phospho-L-tyrosine at 1069, O4'-phospho-L-tyrosine at 1092, O4'-phospho-L-tyrosine at 1110, O4'-phospho-L-tyrosine at 1172, O4'-phospho-L-tyrosine at 1197}, 2 EGF, p46 SHC (SHC1)
Evidence (PubMed): 11408594, 10567412
Next: step 20

Step 20: Complex assembly
GRB2/SOS1 {form 1} [cytoplasm] + EGFR/EGFR/EGF/EGF/p46 SHC {active} [endosome] => EGFR/EGFR/EGF/EGF/p46 SHC/GRB2/SOS1 {active} [endosome]
Where:
  GRB2/SOS1 {form 1} = complex of Grb2, SOS1
  EGFR/EGFR/EGF/EGF/p46 SHC/GRB2/SOS1 {active} = complex of 2 EGF, 2 EGFR {ubiquitinylated lysine at 716, ubiquitinylated lysine at 737, ubiquitinylated lysine at 754, ubiquitinylated lysine at 867, ubiquitinylated lysine at 929, ubiquitinylated lysine at 970, O4'-phospho-L-tyrosine at 1016, O4'-phospho-L-tyrosine at 1069, O4'-phospho-L-tyrosine at 1092, O4'-phospho-L-tyrosine at 1110, O4'-phospho-L-tyrosine at 1172, O4'-phospho-L-tyrosine at 1197}, p46 SHC (SHC1), Grb2, SOS1
Evidence (PubMed): 17363458, 7925272, 10567412
Next: step 21

Step 21
RAS family/GDP {inactive} + GTP => GDP + RAS family/GDP {active}
Catalysed by: EGFR/EGFR/EGF/EGF/p46 SHC/GRB2/SOS1 {active} [endosome]
Where:
  RAS family/GDP {inactive} = complex of GDP, RAS family
  RAS family = any of H-RAS isoform 2 (HRAS), K-RAS isoform 2A (KRAS), H-RAS isoform 1 (HRAS), K-RAS isoform 2B (KRAS), N-RAS (NRAS)
  RAS family/GDP {active} = complex of RAS family, GTP
Evidence (PubMed): 10567412
Next: step 43

Step 22
EGFR/EGFR/EGF/EGF {active, form 2} => EGFR/EGFR/EGF/EGF {active, form 3}
Takes place in: endosome
Catalysed by: CBL-b (CBLB) {active}
Evidence (PubMed): 11375397, 18316398
Next: step 25, step 28, step 23

Step 23: Transport with reaction
EPS15b [cytoplasm] => EPS15b {active} [endosome]
Catalysed by: EGFR/EGFR/EGF/EGF {active, form 3} [endosome]
Evidence (PubMed): 18362181
Next: step 24

Step 24
HGS => HGS [endosome]
Catalysed by: EPS15b {active} [endosome]
Evidence (PubMed): 18362181, 16735510
Next: step 25, step 26

Step 25: Transport
EGFR/EGFR/EGF/EGF {active, form 3} [endosome] => EGFR/EGFR/EGF/EGF {active, form 3} [lysosome]
Catalysed by: HGS [endosome] | TSG101 | LST2 (ZFYVE28) [endosome] | Vps24 (CHMP3)
Evidence (PubMed): 18031739, 15212941, 18362181, 16735510, 16554368, 15701692
Next: step 29

Step 26: Transport
EGFR/EGFR/EGF/EGF/GRB2/SOS1 {active, form 2} [endosome] => EGFR/EGFR/EGF/EGF/GRB2/SOS1 {active, form 2} [lysosome]
Catalysed by: Vps24 (CHMP3) | TSG101 | HGS [endosome] | LST2 (ZFYVE28) [endosome]
Where:
  EGFR/EGFR/EGF/EGF/GRB2/SOS1 {active, form 2} = complex of 2 EGFR {ubiquitinylated lysine at 716, ubiquitinylated lysine at 737, ubiquitinylated lysine at 754, ubiquitinylated lysine at 867, ubiquitinylated lysine at 929, ubiquitinylated lysine at 970, O4'-phospho-L-tyrosine at 1016, O4'-phospho-L-tyrosine at 1069, O4'-phospho-L-tyrosine at 1092, O4'-phospho-L-tyrosine at 1110, O4'-phospho-L-tyrosine at 1172, O4'-phospho-L-tyrosine at 1197}, 2 EGF, Grb2, SOS1
Evidence (PubMed): 15210722, 9851973, 11408594, 19460345
Next: step 27

Step 27: Complex assembly
EGFR/EGFR/EGF/EGF/GRB2/SOS1 {active, form 2} [lysosome] => 2 EGF [lysosome] + Grb2 + SOS1 + 2 EGFR {inactive} [lysosome]
Evidence (PubMed): 11408594

Step 28: Transport
EGFR/EGFR/EGF/EGF {active, form 3} [endosome] => EGFR/EGFR/EGF/EGF {active, form 3} [lysosome]
Catalysed by: RAB5/GTP {active, form 1}
Where:
  RAB5/GTP {active, form 1} = complex of RAB5 (RAB5A), GTP
Evidence (PubMed): 19723633, 11703925, 11099046
Next: step 29

Step 29: Complex assembly
EGFR/EGFR/EGF/EGF {active, form 3} => 2 EGF + 2 EGFR {inactive}
Takes place in: lysosome
Evidence (PubMed): 11375397

Step 30
PI3K Class IA family => PI3K Class IA family {active}
Catalysed by: EGFR/EGFR/EGF/EGF {active, form 2} [endosome]
Where:
  PI3K Class IA family = any of PI3K p110-beta/p85-beta, PI3K p110-alpha/p85-beta, PI3K {form 2}, PI3K-beta, PI3K p110-beta/p55-gamma, PI3K p110-delta/p85-beta, PI3K p110-delta/p55-gamma, PI3K p110-alpha/p55-gamma, PI3K-delta
  PI3K {form 2} = complex of P110-alpha (PIK3CA), PIK3R1
  PI3K-beta = complex of PIK3R1, p110-beta (PIK3CB)
  PI3K Class IA family {active} = any of PI3K p110-beta/p85-beta, PI3K p110-alpha/p85-beta, PI3K {form 2}, PI3K-beta, PI3K p110-beta/p55-gamma, PI3K p110-delta/p85-beta, PI3K p110-delta/p55-gamma, PI3K p110-alpha/p55-gamma, PI3K-delta
Evidence (PubMed): 16862145, 18694561, 12242303
Next: step 31

Step 31: Complex assembly
Inputs: PI3K Class IA family {active}
Evidence (PubMed): 16862145, 18694561, 12242303

Step 32: Complex assembly
p52 SHC (SHC1) [cytoplasm] + EGFR/EGFR/EGF/EGF {active, form 2} [endosome] => EGFR/EGFR/EGF/EGF/p52 SHC {active} [endosome]
Where:
  EGFR/EGFR/EGF/EGF/p52 SHC {active} = complex of 2 EGF, 2 EGFR {ubiquitinylated lysine at 716, ubiquitinylated lysine at 737, ubiquitinylated lysine at 754, ubiquitinylated lysine at 867, ubiquitinylated lysine at 929, ubiquitinylated lysine at 970, O4'-phospho-L-tyrosine at 1016, O4'-phospho-L-tyrosine at 1069, O4'-phospho-L-tyrosine at 1092, O4'-phospho-L-tyrosine at 1110, O4'-phospho-L-tyrosine at 1172, O4'-phospho-L-tyrosine at 1197}, p52 SHC (SHC1)
Evidence (PubMed): 11408594, 17363458, 7925272, 10567412
Next: step 33

Step 33: Complex assembly
EGFR/EGFR/EGF/EGF/p52 SHC {active} [endosome] + GRB2/SOS1 {form 1} [cytoplasm] => EGFR/EGFR/EGF/EGF/p52 SHC/GRB2/SOS1 {active, form 1} [endosome]
Where:
  EGFR/EGFR/EGF/EGF/p52 SHC/GRB2/SOS1 {active, form 1} = complex of 2 EGFR {ubiquitinylated lysine at 716, ubiquitinylated lysine at 737, ubiquitinylated lysine at 754, ubiquitinylated lysine at 867, ubiquitinylated lysine at 929, ubiquitinylated lysine at 970, O4'-phospho-L-tyrosine at 1016, O4'-phospho-L-tyrosine at 1069, O4'-phospho-L-tyrosine at 1092, O4'-phospho-L-tyrosine at 1110, O4'-phospho-L-tyrosine at 1172, O4'-phospho-L-tyrosine at 1197}, 2 EGF, SOS1 {active}, Grb2, p52 SHC (SHC1)
Evidence (PubMed): 17363458, 7925272, 10567412

Step 34: Complex assembly
Inputs: EGFR/EGFR/EGF/EGF {active, form 4}
Takes place in: integral to membrane

Step 35: Complex assembly
GRB2/SOS1 {form 1} [cytoplasm] + EGFR/EGFR/EGF/EGF {active, form 2} [endosome] => EGFR/EGFR/EGF/EGF/GRB2/SOS1 {active, form 1} [endosome]
Where:
  EGFR/EGFR/EGF/EGF/GRB2/SOS1 {active, form 1} = complex of 2 EGFR {ubiquitinylated lysine at 716, ubiquitinylated lysine at 737, ubiquitinylated lysine at 754, ubiquitinylated lysine at 867, ubiquitinylated lysine at 929, ubiquitinylated lysine at 970, O4'-phospho-L-tyrosine at 1016, O4'-phospho-L-tyrosine at 1069, O4'-phospho-L-tyrosine at 1092, O4'-phospho-L-tyrosine at 1110, O4'-phospho-L-tyrosine at 1172, O4'-phospho-L-tyrosine at 1197}, 2 EGF, SOS1 {active}, Grb2
Evidence (PubMed): 12897150, 10567412

Step 36
FAK (PTK2) => FAK (PTK2) {active, O4'-phospho-L-tyrosine}
Catalysed by: Src {active, O4'-phospho-L-tyrosine at 419}
Evidence (PubMed): 16892055
Next: step 37

Step 37
betaPIX (ARHGEF7) => betaPIX (ARHGEF7) {active, O4'-phospho-L-tyrosine}
Catalysed by: FAK (PTK2) {active, O4'-phospho-L-tyrosine}
Evidence (PubMed): 16892055
Next: step 39, step 40, step 38

Step 38
CDC42/GDP {inactive} + GTP => CDC42/GTP {active} + GDP
Catalysed by: betaPIX (ARHGEF7) {active, O4'-phospho-L-tyrosine}
Where:
  CDC42/GDP {inactive} = complex of CDC42, GDP
  CDC42/GTP {active} = complex of CDC42, GTP
Evidence (PubMed): 16892055
Next: step 39

Step 39: Complex assembly
Cbl [plasma membrane] + CDC42/GTP {active} + betaPIX (ARHGEF7) {active, O4'-phospho-L-tyrosine} => betaPIX/CDC42/GTP/CBL [cytoplasm]
Where:
  betaPIX/CDC42/GTP/CBL = complex of CDC42, Cbl {inactive}, betaPIX (ARHGEF7), GTP
Evidence (PubMed): 16892055, 16407834, 14505571

Step 40
betaPIX (ARHGEF7) {active, O4'-phospho-L-tyrosine} => betaPIX (ARHGEF7) {active, O4'-phospho-L-tyrosine, ubiquitinylated lysine}
Catalysed by: CBL {active} [plasma membrane]
Evidence (PubMed): 16407834

Step 41
RAS family/GDP {inactive} + GTP => GDP + RAS family/GDP {active}
Catalysed by: EGFR/EGFR/EGF/EGF/p52 SHC/GRB2/SOS1 {active, form 2} [endosome]
Where:
  EGFR/EGFR/EGF/EGF/p52 SHC/GRB2/SOS1 {active, form 2} = complex of 2 EGFR {ubiquitinylated lysine at 716, ubiquitinylated lysine at 737, ubiquitinylated lysine at 754, ubiquitinylated lysine at 867, ubiquitinylated lysine at 929, ubiquitinylated lysine at 970, O4'-phospho-L-tyrosine at 1016, O4'-phospho-L-tyrosine at 1069, O4'-phospho-L-tyrosine at 1092, O4'-phospho-L-tyrosine at 1110, O4'-phospho-L-tyrosine at 1172, O4'-phospho-L-tyrosine at 1197}, 2 EGF, Grb2, p52 SHC (SHC1), SOS1
Evidence (PubMed): 10567412
Next: step 43

Step 42
RAS family/GDP {inactive} + GTP => GDP + RAS family/GDP {active}
Catalysed by: EGFR/EGFR/EGF/EGF/GRB2/SOS1 {active, form 2} [endosome]
Evidence (PubMed): 10085141, 1645724, 7925272, 12897150, 8175702
Next: step 43

Step 43
RAF1 => RAF1 {active}
Catalysed by: RAS family/GDP {active}
Evidence (PubMed): 7925272, 12242303
Next: step 44

Step 44
Inputs: RAF1 {active}
Evidence (PubMed): 9733512, 18657070

Step 45: Complex assembly
Cbl [cytoplasm] + Sprouty2 (SPRY2) => CBL/Sprouty2 [cytoplasm]
Where:
  CBL/Sprouty2 = complex of Cbl {inactive}, Sprouty2 (SPRY2)
Evidence (PubMed): 11983899, 12234920

Genes (38): AMPH, ARHGEF7, CBL, CBLB, CDC42, CHMP3, DNM1, EGF, EGFR, EPN1, EPS15, GRB2, HGS, HRAS, ITSN1, KRAS, LRIG1, NRAS, PIK3CA, PIK3CB, PIK3R1, PTK2, RAB5A, RAF1, SH3GL2, SH3KBP1, SHC1, SOS1, SPRY2, SRC, STAMBP, SYNJ1, TSG101, UBE2D1, UBE2D2, UBE2D3, USP8, ZFYVE28